Extracellular Vesicle Release Promotes Viral Replication during Persistent HCV Infection
Extracellular Vesicle Release Promotes Viral Replication during Persistent HCV Infection. Yucel Aydin, et al. Cells. 2021 May;10(5):984. PMC8146326, F8

The action mechanism of drugs used to inhibit extracellular vesicle release. Extracellular vesicles originate from the endosomal pathway or pinch off from the cell membrane. Exosomes are produced from MVBs by ESCRT-dependent and ESCRT-independent pathways. While manumycin A inhibits exosome dependent pathway, GW4869 inhibits exosome independent pathway. Microvesicle biogenesis is modulated by lipids and cytoskeletal proteins. Lipid rafts and cholesterol play an important role in the budding of cell membranes. Enzymes involved in the transfer of lipid from one leaflet of the cell membrane to the other are potentially targeted to inhibit exosome release. Calpeptin is a family of calcium-dependent neutral cytosolic cysteine protease inhibitors used as a micro-vesicular inhibitor. Y27632 is a competitive inhibitor of both ROCK1 and ROCK2 and is able to compete with ATP in binding to the catalytic site of these kinases. This compound inhibits microvesicle release by blocking these two proteins. This compound reorganizes the cytoskeleton and mediates cellular contractility by regulating the activity of actin filaments. Imipramine is a well-known antidepressant that promotes membrane fluidity by inhibiting acid sphingomyelinase (aSMase), therefore preventing the generation of microvesicles. D-Pantethine inhibits cholesterol synthesis as well as fatty acid synthesis as the fluidity of the cell membrane is important during membrane bi-layer reorganization and microvesicle formation. This drug blocks the translocation of phosphatidylserine to the outer surface membrane, which is an essential step of microvesicle formation. Cytochalasin D is an alkaloid produced as a toxin by many fungi. This compound binds the edges of actin filaments to prevent actin polymerization. Actin polymerization is essential for the formation of membrane-derived microvesicles and their intracellular movement.

Automatic matches of the figure's words to Homo sapiens gene names (unchecked): RHOA, ARF6, ROCK2, ROCK1
